Central Metabolism in Methanosarcina acetivorans C2A
Subsystem of OptFlux repository model iVS941, a genome-scale metabolic model of Methanosarcina acetivorans C2A. It holds 12 reactions and 16 genes.
The model file names no subsystems; reactions are grouped by the subsystem or pathway that their identifiers have in BiGG, VMH, KEGG or MetaCyc, so a group may be only a fragment of its pathway.

reaction | equation | compartment | EC | gene rule | PMID
2PGK: 2 phosphoglycerate kinase | D Glycerate 2 phosphate + ATP -> 2 3 Disphospho D glycerate + ADP + H | cytosol | 2.7.2.- | - | -
CDPGS: cyclic 2 3 diphosphoglycerate synthase | 2 3 Disphospho D glycerate + ATP + H -> ADP + Cyclic 2 3 bisphospho D glycerate + Phosphate | cytosol | 4.6.1.- | - | -
CDPGH: cyclic 2 3 diphosphoglycerate hydrolase | Cyclic 2 3 bisphospho D glycerate + H2O -> 2 3 Disphospho D glycerate + 2 H | cytosol | - | - | -
ALCD20y: alcohol dehydrogenase 2 propanol NADP | 2 Propanol + Nicotinamide adenine dinucleotide phosphate <-> Acetone + H + Nicotinamide adenine dinucleotide phosphate reduced | cytosol | 1.1.1.80 | MA_RS09910 [MA1901] or MA_RS02120 [MA0403] or MA_RS13700 [MA2630] | -
G6PDH3: glucose 6 phosphate dehydrogenase F420 Dependent | coenzyme ferredoxin 420 2 oxidized + D Glucose 6 phosphate -> 6 phospho D glucono 1 5 lactone + coenzyme ferredoxin 420 2 reduced | cytosol | - | mer [MA3733] | -
HSPMS: homospermidine synthase | 2 Putrescine -> sym Homospermidine + Ammonium | cytosol | 2.5.1.44 | MA_RS08495 [MA1636] | -
INS2D: inositol 2 dehydrogenase | myo Inositol + Nicotinamide adenine dinucleotide -> 2 Inosose + H + Nicotinamide adenine dinucleotide reduced | cytosol | 1.1.1.18 | MA_RS23230 [MA4448] | -
POR2: pyruvate synthase | Coenzyme A + 2 ferredoxin oxidized 2[4Fe 4S] + Pyruvate <-> Acetyl CoA + CO2 + 2 ferredoxin reduced 2[4Fe 4S] + H | cytosol | - | (porA [MA0032] and porB [MA0031]) or (MA_RS12490 [MA2407] and porD [MA0033] and MA_RS00175 [MA0034]) | -
POR3: pyruvate synthase | 2 Oxobutanoate + Coenzyme A + 2 ferredoxin oxidized 2[4Fe 4S] <-> CO2 + 2 ferredoxin reduced 2[4Fe 4S] + H + Propanoyl CoA | cytosol | - | (porA [MA0032] and porB [MA0031]) or (MA_RS12490 [MA2407] and porD [MA0033] and MA_RS00175 [MA0034]) or (MA_RS15250 [MA2909] and vorB [MA2910] and MA_RS15260 [MA2911]) | -
VOR: 2 oxoisovalerate ferredoxin reductase | 3 Methyl 2 oxobutanoate + Coenzyme A + 2 ferredoxin oxidized 2[4Fe 4S] <-> CO2 + 2 ferredoxin reduced 2[4Fe 4S] + H + Isobutyryl CoA | cytosol | - | MA_RS15250 [MA2909] and vorB [MA2910] and MA_RS15260 [MA2911] | -
PPDK: Pyruvate phosphate dikinase. | ATP + Phosphate + Pyruvate -> AMP + H + Phosphoenolpyruvate + Diphosphate | cytosol | 2.7.9.1 | ppdK [MA0608] | -
RBPC: ribulose bisphosphate carboxylase | CO2 + H2O + D Ribulose 1 5 bisphosphate -> 2 3 Phospho D glycerate + 2 H | cytosol | 4.1.1.39 | rbcL [MA4555] | -